Prodigiosin
Homo sapiens, Comparative Toxicogenomics Database, MeSH D011353

Prodigiosin results in increased cleavage of protein:
- CASP3, CASP8, CASP9, PARP1 (PMID 15746575)

Prodigiosin results in increased activity of protein:
- CASP3, CASP8, CASP9 (PMID 31077745)

Prodigiosin results in decreased expression of mRNA:
- BIRC5 (PMID 19133282)
- RAD51 (PMID 22579953)

Prodigiosin results in decreased expression of protein:
- BIRC5 (PMID 19133282)
- RAD51 (PMID 22579953)

Prodigiosin results in decreased phosphorylation of protein:
- MAPK8, MAPK9 (PMID 31077745)

Prodigiosin results in increased expression of mRNA:
- ABCC1 (PMID 15746575)

Prodigiosin results in increased expression of protein:
- SQSTM1 (PMID 31077745)

Interactions in context:
- BIRC5 results in decreased susceptibility to Prodigiosin (PMID 19133282)
- Prodigiosin inhibits the reaction [Paclitaxel results in increased expression of BIRC5 protein] (PMID 19133282)
- Acetylcysteine inhibits the reaction [Prodigiosin results in increased activity of CASP3 protein] (PMID 31077745)
- 2-(2-chloro-4-iodophenylamino)-N-cyclopropylmethoxy-3,4-difluorobenzamide inhibits the reaction [Prodigiosin results in increased expression of and results in increased phosphorylation of JUN protein] (PMID 31077745)
- Prodigiosin results in increased expression of and results in increased phosphorylation of JUN protein (PMID 31077745)
- 2-(2-chloro-4-iodophenylamino)-N-cyclopropylmethoxy-3,4-difluorobenzamide inhibits the reaction [Prodigiosin results in increased expression of and results in increased phosphorylation of MAPK1 protein] (PMID 31077745)
- Prodigiosin results in increased expression of and results in increased phosphorylation of MAPK1 protein (PMID 31077745)
- 2-(2-chloro-4-iodophenylamino)-N-cyclopropylmethoxy-3,4-difluorobenzamide inhibits the reaction [Prodigiosin results in increased expression of and results in increased phosphorylation of MAPK3 protein] (PMID 31077745)
- Prodigiosin results in increased expression of and results in increased phosphorylation of MAPK3 protein (PMID 31077745)
- pyrazolanthrone inhibits the reaction [Prodigiosin results in decreased expression of RAD51 mRNA] (PMID 22579953)
- RAD51 protein results in decreased susceptibility to Prodigiosin (PMID 22579953)
- SB 203580 inhibits the reaction [Prodigiosin results in decreased expression of RAD51 mRNA] (PMID 22579953)
- 2-(2-chloro-4-iodophenylamino)-N-cyclopropylmethoxy-3,4-difluorobenzamide inhibits the reaction [Prodigiosin results in increased expression of SQSTM1 protein] (PMID 31077745)

Effects on cell and tissue processes:
- Prodigiosin results in increased apoptotic process, in K562 Cells (PMID 31077745)
- Prodigiosin results in decreased cellular metabolic process, in K562 Cells (PMID 31077745)
- Prodigiosin results in increased reactive oxygen species biosynthetic process, in K562 Cells (PMID 31077745)
